ACTR1A: innate immunity interactions
Curated in InnateDB. Organism: Homo sapiens.

ACTR1A interacts with Stat3 (physical association). pull down, epithelial cell, embryonic kidney cell line, PMID 24013128